Pathway: tRNA modification
Organism: Burkholderia lata (strain ATCC 17760 / DSM 23089 / LMG 22485 / NCIMB 9086 / R18194 / 383)

Class: tRNA modification

Member: tRNA-cytidine(32) 2-sulfurtransferase, gene ttcA (Bcep18194_A6329), UniProt Q39C93, EC 2.8.1.-
  cytidine(32) in tRNA + S-sulfanyl-L-cysteinyl-[cysteine desulfurase] + AH2 + ATP => 2-thiocytidine(32) in tRNA + L-cysteinyl-[cysteine desulfurase] + A + AMP + diphosphate + H(+) [RHEA:57048]
  Cofactors: Mg(2+), [4Fe-4S] cluster
  Location: Cytoplasm
  Evidence for the pathway: by sequence model
